Phenytoin Mechanism of Action (PW124361)

Organism: Homo sapiens
Category: Drug Action

Summary
Phenytoin is a class 1B antidysrythmIc as well as an anticonvulsant that is used to treat partial seizures, tonic-clonic seizures, bipolar disorder and ventricular dysrhythmias. It has a very narrow therapeutic index despite having a very high protein binding affinity which makes dosing difficult in patients. Phenytoin mainly inhibits sodium channels protein type 5 subunit alpha but also inhibits the potassium voltage gated channel subfamily H member 2 and L type calcium channels. The main antidysrythmIc effect is mediated through the sodium channel blockage though. Phenytoin slows the rate of rise in the pacemaker potential and shortens the plateau phase of atrial and ventricular myocytes as well as purkinje fibre cells as they have 'fast' action potential. This converts a one way block into a two block effectively stopping the circus rhythm irregularity. In seizures, blockages of sodium and potassium channels to prolong the inactivation of the cells making repetitive firing more difficult. It can be used to help treat partial and tonic-clonic seizures. It also inhibits calcium influx which important in the treatment of partial and tonic-clonic seizures when they are secondary to other types of seizures. Phenytoin works through use-dependent blockage meaning that it preferentially binds to the inactivate state of the sodium channel. The more active the channel the more chances phenytoin can bind to the channel and block it. Phenytoin can be administered through either oral or intravenous routes with the oral route having varying half-life of anywhere from 7 to 42 hours while intravenous is from 10-15 hours.

Proteins
Voltage-dependent P/Q-type calcium channel subunit alpha-1A (CACNA1A, O00555); Voltage-dependent L-type calcium channel subunit beta-1 (CACNB1, Q02641); Voltage-dependent calcium channel subunit alpha-2/delta-2 (CACNA2D2, Q9NY47); Ryanodine receptor 2 (RYR2, Q92736); Tropomyosin alpha-1 chain (TPM1, P09493); Tropomyosin beta chain (TPM2, P07951); Sodium channel protein type 5 subunit alpha (SCN5A, Q14524); Beta-2-syntrophin (SNTB2, Q13425); Alpha-1-syntrophin (SNTA1, Q13424); Potassium voltage-gated channel subfamily E member 2 (KCNE2, Q9Y6J6); Potassium voltage-gated channel subfamily H member 2 (KCNH2, Q12809); Putative Dol-P-Glc:Glc(2)Man(9)GlcNAc(2)-PP-Dol alpha-1,2-glucosyltransferase (ALG10B, Q5I7T1); Potassium voltage-gated channel subfamily D member 3 (KCND3, Q9UK17); Kv channel-interacting protein 2 (KCNIP2, Q9NS61); Potassium voltage-gated channel subfamily KQT member 1 (KCNQ1, P51787); Potassium voltage-gated channel subfamily E member 1 (KCNE1, P15382); ATP-binding cassette sub-family C member 8 (ABCC8, Q09428); ATP-sensitive inward rectifier potassium channel 8 (KCNJ8, Q15842); ATP-sensitive inward rectifier potassium channel 11 (KCNJ11, Q14654); ATP-binding cassette sub-family C member 9 (ABCC9, O60706); Inward rectifier potassium channel 2 (KCNJ2, P63252); Inward rectifier potassium channel 4 (KCNJ4, P48050); Potassium voltage-gated channel subfamily A member 5 (KCNA5, P22460); Disks large homolog 1 (DLG1, Q12959); G protein-activated inward rectifier potassium channel 1 (KCNJ3, P48549); G protein-activated inward rectifier potassium channel 4 (KCNJ5, P48544); Potassium channel subfamily K member 1 (KCNK1, O00180); Potassium/sodium hyperpolarization-activated cyclic nucleotide-gated channel 4 (HCN4, Q9Y3Q4); Voltage-dependent T-type calcium channel subunit alpha-1H (CACNA1H, O95180); Voltage-dependent T-type calcium channel subunit alpha-1G (CACNA1G, O43497); cAMP-dependent protein kinase catalytic subunit alpha (PRKACA, P17612); cAMP-dependent protein kinase type I-alpha regulatory subunit (PRKAR1A, P10644); Beta-1-syntrophin (SNTB1, Q13884)

Compounds and other labels in the diagram
Calcium; Phenytoin; Potassium; Sodium; Troponin